ASH2L-RBBP5-WDR5 complex
Homo sapiens, CORUM

WDR5, RbBP5, and Ash2L form the minimal complex required for methylation of histone H3 and that DPY-30 (WRAD complex) functions to enhance complex stability and enzymatic activity.

Synonyms: WRA complex
Functions: histone H3K4 monomethyltransferase activity
Purification: cosedimentation
Reference: PMID 21106533

Subunits (3):
- ASH2L (ASH2 like, histone lysine methyltransferase complex subunit): Set1/Ash2 histone methyltransferase complex subunit ASH2
- RBBP5 (RB binding protein 5, histone lysine methyltransferase complex subunit): Retinoblastoma-binding protein 5
- WDR5 (WD repeat domain 5): WD repeat-containing protein 5
